Caption: Loss of MBLAC1 disrupts the abundance of metabolites residing in several KEGG defined metabolic pathways. (A) The user-defined intersection between taurine and hypotaurine metabolism and primary bile acid biosynthesis metabolic pathways based on individual KEGG pathways. (B) The KEGG-defined glutathione metabolism pathway. (C) The KEGG-defined linoleate metabolism pathway. All metabolic pathways are visualized via Cytoscape 3.4 (Arrows denote enzymatic directionality defined by KEGG). Metabolites are colored per their FC abundance differences (blue indicates decreased abundance in MBLAC1 KO, red indicates increased abundance in MBLAC1 KO).
Paper: Global Untargeted Serum Metabolomic Analyses Nominate Metabolic Pathways Responsive to Loss of Expression of the Orphan Metallo β-Lactamase, MBLAC1. Chelsea L. Gibson, et al. Mol Omics. 2018 Jun 12;14(3):142-155. PMC6015503, F6
Pathway figure: Loss of MBLAC1 disrupts the abundance of metabolites residing in several KEGG defined metabolic pathways
